# phosphatidylglycerophosphatase A
KEGG ortholog K01095
Symbol: pgpA
EC: 3.1.3.27

[Reactions catalysed]
Phosphatidylglycerophosphate + H2O <=> Phosphatidylglycerol + Orthophosphate (R02029)

[Pathways]
Glycerophospholipid metabolism (map00564)
Metabolic pathways (map01100)

[Functional classification]
Enzymes > 3. Hydrolases > 3.1  Acting on ester bonds > 3.1.3  Phosphoric-monoester hydrolases > 3.1.3.27  phosphatidylglycerophosphatase

[Genes in model organisms]
Escherichia coli K-12 MG1655: pgpA
Pseudomonas aeruginosa PAO1: pgpA

[Cross-references]
COG: COG1267
GO: 0008962
